(3R)-3-[(carboxylmethyl)amino]decanoate + holo-[ACP] + H(+) = (2E)-decenoyl-[ACP] + glycine + H2O
Rhea reaction RHEA:75543

Left side:
- (3R)-3-[(carboxylmethyl)amino]decanoate [(3R)-3-[(carboxylmethyl)amino]decanoate(1−)]: CHEBI:194341; formula C12H22NO4, charge -1; SMILES CCCCCCC[C@H](CC(=O)[O-])[NH2+]CC(=O)[O-]
- holo-[ACP]: GENERIC:9685; reactive part O-(pantetheine-4'-phosphoryl)-L-serine residue (CHEBI:64479)
- H(+) [hydron]: CHEBI:15378; formula H, charge 1; SMILES [H+]
Right side:
- (2E)-decenoyl-[ACP]: GENERIC:9639; reactive part O-(S-2E-decenoylpantetheine-4'-phosphoryl)-L-serine residue (CHEBI:78467)
- glycine [glycine zwitterion]: CHEBI:57305; formula C2H5NO2, charge 0; SMILES [NH3+]CC(=O)[O-]
- H2O [water]: CHEBI:15377; formula H2O, charge 0; SMILES O
Reaction SMILES (left to right): CCCCCCC[C@H](CC(=O)[O-])[NH2+]CC(=O)[O-].*N[C@@H](COP(=O)([O-])OCC(C)(C)[C@@H](O)C(=O)NCCC(=O)NCCS)C(*)=O.[H+]>>*N[C@@H](COP(=O)([O-])OCC(C)(C)[C@@H](O)C(=O)NCCC(=O)NCCSC(=O)/C=C/CCCCCCC)C(*)=O.[NH3+]CC(=O)[O-].[H]O[H]
Status: approved, chemically balanced.
Specific form of: a (3R)-3-[(carboxymethyl)amino]fatty acid + holo-[ACP] + H(+) = a (2E)-enoyl-[ACP] + glycine + H2O (RHEA:74923)

Enzymes curated in Swiss-Prot (4 proteins, 4 organisms):
- Mycobacterium marinum (strain ATCC BAA-535 / M): mmaD, (2E)-enoyl-[ACP] glycyltransferase (B2HKM2; physiological direction right-to-left; experimental; PMID:28634299)
- Mycobacterium bovis (strain ATCC BAA-935 / AF2122/97): fcoT, (2E)-enoyl-[ACP] glycyltransferase (P64686; physiological direction right-to-left; by similarity)
- Mycobacterium tuberculosis (strain ATCC 25618 / H37Rv): fcoT, (2E)-enoyl-[ACP] glycyltransferase (P9WM67; physiological direction right-to-left; by similarity)
- Mycobacterium tuberculosis (strain CDC 1551 / Oshkosh): fcoT, (2E)-enoyl-[ACP] glycyltransferase (P9WM66; physiological direction right-to-left; by similarity)

Literature: PMID:28634299
